# DDB2 mutation
KEGG variant 1643v1, Homo sapiens
Type: Loss of function
Gene: DDB2  DNA damage-binding protein 2 isoform WT

Variations
  mutations; OmimVar: 600811

Networks
  Nucleotide excision repair (nt06502)

Diseases
  Xeroderma pigmentosum (H01428)

References
  Rapic-Otrin V et al. True XP group E patients have a defective UV-damaged DNA binding protein complex and mutations in DDB2 which reveal the functional domains of its p48 product. Hum Mol Genet 12:1507-22 (2003) doi:10.1093/hmg/ddg174
